Organism: Pectobacterium carotovorum subsp. carotovorum (strain PC1)

Sub-pathway: D-glycero-alpha-D-manno-heptose 7-phosphate and D-glycero-beta-D-manno-heptose 7-phosphate from sedoheptulose 7-phosphate
Step 1 of 1: Phosphoheptose isomerase, gene gmhA (PC1_3296), UniProt C6DCY7, EC 5.3.1.28
  2 D-sedoheptulose 7-phosphate = D-glycero-alpha-D-manno-heptose 7-phosphate + D-glycero-beta-D-manno-heptose 7-phosphate [RHEA:27489]
  Cofactors: Zn(2+)
  Location: Cytoplasm
  Function: Catalyzes the isomerization of sedoheptulose 7-phosphate in D-glycero-D-manno-heptose 7-phosphate.
  Evidence for the pathway: by sequence model

Pathway: D-glycero-D-manno-heptose 7-phosphate biosynthesis (carbohydrate biosynthesis) in Pectobacterium carotovorum subsp. carotovorum (strain PC1).
